Regulon: cg1738 regulon
Organism: Corynebacterium glutamicum ATCC 13032
Source: CoryneRegNet 7

Repressed targets (3):
- cg1739: predicted, PMID 15494411, 18285691
Operon starting at cg1737
  - cg1738: experimental, PMID 15494411, 18285691
  - acn (cg1737): site cagaacgcttgtactg, experimental, PMID 15494411, 18285691
